Possible Mus musculus genes, matched automatically to the figure's text: fh, mn, Gc

Caption: Once DNA damage occurred in GC cells with CDDP, MN inhibited FH enzymatic activity and reduced the production of fumarate. The decrease of fumarate induced tumor cells’ apoptosis via weakening NHEJ in the DNA repair pathway
Paper: Suppression of fumarate hydratase activity increases the efficacy of cisplatin-mediated chemotherapy in gastric cancer. Hong-En Yu, et al. Cell Death Dis. 2019 Jun;10(6):413. PMC6538639, F7
Pathway figure: Suppression of fumarate hydratase activity increases the efficacy of cisplatin-mediated chemotherapy in gastric cancer
